IL18+IL18R1+IL18RAP
Organism: Homo sapiens

Ligands in cell-cell communication lists:
IL18 (Interleukin-18): listed by CellPhoneDB (via LIANA), LIANA consensus, OmniPath ligrecextra